Hoeffler’s synthesis of ME from 1,2-O-isopropylidene-Alpha-D-xylofuranose
Synthetic Routes to Methylerythritol Phosphate Pathway Intermediates and Downstream Isoprenoids. Sarah K Jarchow-Choy, et al. Curr Org Chem. 2014 Apr;18(8):1050-1072. PMC4082188, F13

Hoeffler’s synthesis of ME from 1,2-O-isopropylidene-α-D-xylofuranose.
